MPPG
Type: synthetic organic

Targets:
- mGlu4 receptor [Grm4] (antagonist; pKi 4.2; rat; PMID 10187777)
- mGlu6 receptor [GRM6] (antagonist; pIC50 3.3; human)
- mGlu7 receptor [GRM7] (antagonist; pKi 3.8; human; PMID 11138847)
- mGlu8 receptor [GRM8] (antagonist, non-selective; pIC50 4.3; human; PMID 9473604)